PRPSAP1 (phosphoribosyl pyrophosphate synthetase-associated protein 1)
Signalling relations curated in SPIKE. Organism: Homo sapiens.

- Interacts with: ILK (Y2H) [PMID 17145710, 17353931]; RAX (IP) [PMID 17353931]; PRKRA (Y2H) [PMID 17145710, 17353931]; PTP4A3 (Y2H) [PMID 17145710, 17353931]; TRAF6 (Y2H) [PMID 17145710, 17353931]; CD2BP2 (Y2H) [PMID 17145710, 17353931]; PSPH (Y2H) [PMID 17145710, 17353931]; PRPSAP1 (Y2H) [PMID 16189514]; PRPSAP1 (Y2H) [PMID 16189514]; NUAK1 (Y2H) [PMID 17145710, 17353931]; TMBIM4 (Y2H) [PMID 17145710, 17353931]; PLEKHF2 (IP) [PMID 16189514]; DDX19B (IP) [PMID 16169070]; PRPS1 (IP) [PMID 16189514]; TNIK (Y2H) [PMID 17145710]